hsa-miR-525-5p
Homo sapiens, miRTarBase

Content: experimentally tested microRNA to target interactions; genes are those of the organism named

Repressed targets with strong evidence (1):
- HOXD10 (homeobox D10): Luciferase reporter assay, qRT-PCR, Western blotting (site GUAUAAUGCAAUAAACUCUGGAA); PMID 33258220

Weak evidence from HITS-CLIP, PMID 19536157 (11):
- ELF5 (E74 like ETS transcription factor 5)
- HNF4A (hepatocyte nuclear factor 4 alpha)
- KCNH1 (potassium voltage-gated channel subfamily H member 1)
- LRRC20 (leucine rich repeat containing 20)
- NLGN2 (neuroligin 2)
- PRKRIP1 (PRKR interacting protein 1)
- SPOPL (speckle type BTB/POZ protein like)
- TM4SF18 (transmembrane 4 L six family member 18)
- TRABD2A (TraB domain containing 2A)
- TRIM66 (tripartite motif containing 66)
- ZNF35 (zinc finger protein 35)

Weak evidence from HITS-CLIP, PMID 23313552 (6):
ADAT1 RNF38 TEX261 USP5 RPF2 PSMB7

Weak evidence from HITS-CLIP, PMID 23824327 (38):
C2CD2L, TMEM213, FADS1, BACE2, ZNF274, SYNGAP1, ALDH5A1, REEP2, GRIN2B, ONECUT1, KIAA1549, JPH2, TACC1, NOL10, AGMO, RXRA, CNNM3, S100A7A, AGO3, KCNJ5-AS1, SHPK, MDGA2, IGF1R, PCDH19, TTLL12,
GNG12, GPM6B, LZIC, RASGRP1, NEK9, AFF2, MON1B, CD59, ARHGAP26, MAP1LC3B, PEX26, PRKCB, FOXO3

Weak evidence from HITS-CLIP, PMID 24906430 (1):
APBB2

Weak evidence from PAR-CLIP, PMID 20371350 (6):
BTF3L4, ATF7IP, MIDN, CSDE1, RPS26, PLPBP

Weak evidence from PAR-CLIP, PMID 21572407 (3):
GOSR1, TAOK1, MXD1

Weak evidence from PAR-CLIP, PMID 22012620 (16):
C2CD5, CCSAP, CELF1, HOMEZ, IL12RB2, IL17REL, NELFE, PLEK, RBM4B, SAR1B, SLC12A7, TPD52L3, TRIM13, VAV3, ZNF582, ZNF827

Weak evidence from PAR-CLIP, PMID 22100165 (4):
- ALG8 (ALG8 alpha-1,3-glucosyltransferase)
- ELP2 (elongator acetyltransferase complex subunit 2)
- SELENON (selenoprotein N)
- GPR63 (G protein-coupled receptor 63)

Weak evidence from PAR-CLIP, PMID 22291592 (2):
- SEMA7A (semaphorin 7A (JohnMiltonHagen blood group))
- TBC1D19 (TBC1 domain family member 19)

Weak evidence from PAR-CLIP, PMID 23446348 (2):
EIF6 INPP4A

Weak evidence from PAR-CLIP, PMID 23592263 (24):
ARHGAP1, BCL2L1, CALCR, CDC25B, CIAPIN1, COX10, DYNLL2, FOXL2, GXYLT1, HMGA1, HMOX1, LDB1, NCBP3, NPAT, NRXN3, PPP2R5E, RPL18A, SETD5, SGK1, SH3BP4, TSTD2, URM1, ZDHHC6, ZNF426

Weak evidence from PAR-CLIP, PMID 26701625 (18):
NFAT5, SMC1A, SON, CLU, GPAT4, FSCN1, MLX, FOSL1, APLP2, MOB3A, MPP2, NLRP9, CDS2, RBM23, PLCG1, MAP2K7, PDP1, BAP1

Weak evidence from PAR-CLIP, PMID 27292025 (7):
RRP7A MDC1 ACAD10 RAB11B HES6 GPRC5C TPRG1L
